# Indoleamine 2,3-dioxygenase 1 (IDO1, UniProt P14902)

Organism: Homo sapiens
Cofactors: Heme
EC: 1.13.11.52

## Function
Catalyzes the cleavage of the pyrrol ring of tryptophan and incorporates both atoms of a molecule of oxygen.

## Reactions catalysed
3b,7b,12a-Trihydroxy-5a-Cholanoic acid + Oxygen => 5-Hydroxy-N-formylkynurenine
5-Hydroxy-L-tryptophan + Oxygen => 5-Hydroxy-N-formylkynurenine
Melatonin + Oxygen => Acetyl-N-formyl-5-methoxykynurenamine
Serotonin + Oxygen => Formyl-5-hydroxykynurenamine
L-Tryptophan + Oxygen => N'-Formylkynurenine
L-Tryptophan => L-Kynurenine

## Regulation
Cytokine activates (+) Indoleamine 2,3-dioxygenase 1
Interferon gamma activates (+) Indoleamine 2,3-dioxygenase 1
Interleukin-4 inhibits (-) Indoleamine 2,3-dioxygenase 1